# Sodorifen
KEGG compound C22208

Properties:
- Formula: C16H26
- Exact mass: 218.2035
- Mol weight: 218.38

Reactions:
- Pre-sodorifen diphosphate <=> Sodorifen + Diphosphate (R12490, EC 4.2.3.205)

Cross-references:
- PubChem: 405226399
